[2Fe-2S] iron-sulfur cluster biosynthesis

Organism: Homo sapiens
Source: HumanCyc (gene list; steps from MetaCyc)

Identifier: PWY-7250
Synonyms: [Fe-S] cluster biosynthesis; [2Fe-2S] cluster biosynthesis
Pathway class: Enzyme Cofactor Biosynthesis
Expected taxonomic range: Eukaryota; Bacteria; Archaea

Reactions in order:
1. L-cysteine + an [L-cysteine desulfurase] => L-alanine + an S-sulfanyl-[L-cysteine desulfurase] (EC 2.8.1.7; RXN-15881)
   enzyme: cysteine desulfurase, encoded by NFS1
2. an S-sulfanyl-[L-cysteine desulfurase] + a [disordered-form [Fe-S] cluster scaffold protein] => an S-sulfanyl-[cysteine desulfurase]-[disordered-form scaffold protein] complex (RXN-14381)
3. an S-sulfanyl-[cysteine desulfurase]-[disordered-form scaffold protein] complex => a [cysteine desulfurase]-S-sulfanyl-[disordered-form scaffold protein] complex (EC 2.8.1; RXN-14384)
4. L-cysteine + a [cysteine desulfurase]-S-sulfanyl-[disordered-form scaffold protein] complex => L-alanine + an S-sulfanyl-[cysteine desulfurase]-S-sulfanyl-[disordered-form scaffold protein] complex (EC 2.8.1.7; RXN-14385)
5. an S-sulfanyl-[cysteine desulfurase]-S-sulfanyl-[disordered-form scaffold protein] complex => a [cysteine desulfurase]-(S-sulfanyl)2-[disordered-form scaffold protein] complex (EC 2.8.1; RXN-14386)
6. a [cysteine desulfurase]-(S-sulfanyl)2-[disordered-form scaffold protein] complex + 2 Fe3+ => a [cysteine desulfurase]-[scaffold protein-(2Fe-2S)] complex (RXN-14387)
7. a [cysteine desulfurase]-[scaffold protein-(2Fe-2S)] complex + an [Fe-S cluster biosynthesis co-chaperone] => a [co-chaperone]-[scaffold protein-(2Fe-2S)] complex + an [L-cysteine desulfurase] (RXN-14388)
8. a [co-chaperone]-[scaffold protein-(2Fe-2S)] complex + an [Fe-S cluster biosynthesis chaperone]-ATP => a [chaperone-ATP]-[co-chaperone]-[scaffold protein-(2Fe-2S)] complex (RXN-14389)
9. a [chaperone-ATP]-[co-chaperone]-[scaffold protein-(2Fe-2S)] complex + an apo-iron-sulfur protein => a [chaperone-ADP]-[disordered-form scaffold protein] complex + an [Fe-S cluster biosynthesis co-chaperone] + an [2Fe-2S] cluster protein + phosphate (RXN-14390)
10. a [chaperone-ADP]-[disordered-form scaffold protein] complex + ATP => an [Fe-S cluster biosynthesis chaperone]-ATP + a [disordered-form [Fe-S] cluster scaffold protein] + ADP (EC 3.6.4; RXN-14391)

Genes (1): NFS1
